Possible action mechanisms of sialic acid mediated by the signaling pathway and gut environment
Insights into the Structure, Metabolism, Biological Functions and Molecular Mechanisms of Sialic Acid: A Review. Dan Li, et al. Foods. 2024 Jan;13(1). PMC10779236, F5

Possible action mechanisms of sialic acid mediated by the signaling pathway and gut environment. Sialic acid (SA) exhibits various biological roles, such as brave development and learning improvement, anti-inflammatory effect, anti-oxidant activity, immune-enhancing ability, and so on. It is worked by the regulation of several signaling pathways, including GNE (UDP-N-acetyl-glucosamine-2-epimerase/N-acetylmannosamine kinase), polysialyltransferase-2,8-sialyltransferase IV, polysialic acid (PolySA), brain-derived neurotrophic factor (BDNF), mitogen-activated protein kinase (MAPK) signal, nuclear factor-kappa B (NF-κB) pathway, toll-like receptor 4 (TLR4) pathway, nuclear factor erythroid 2-related factor 2 (Nrf2) pathway, etc. Meanwhile, SA shows significant functional properties in the host-microbe interactions. It modulates gut microbiota and microbial metabolites. There may be a possible relationship between gut microbiome and gene expression

Possible Homo sapiens genes, matched automatically to the figure's text: GNE, TLR4, MYD88, CAT, BDNF, NQO1
